Organism: Homo sapiens
Source: CORUM
Purification: coimmunoprecipitation
Reference: PMID 14749727

Subunits (5):
- CPSF4 (cleavage and polyadenylation specific factor 4): Cleavage and polyadenylation specificity factor subunit 4
- CPSF2 (cleavage and polyadenylation specific factor 2): Cleavage and polyadenylation specificity factor subunit 2
- CPSF1 (cleavage and polyadenylation specific factor 1): Cleavage and polyadenylation specificity factor subunit 1
- CPSF3 (cleavage and polyadenylation specific factor 3): Cleavage and polyadenylation specificity factor subunit 3
- FIP1L1 (factor interacting with PAPOLA and CPSF1): Pre-mRNA 3'-end-processing factor FIP1

Complex: Cleavage and polyadenylation factor (CPSF)
In mammals, polyadenylation of mRNA precursors (pre-mRNAs) by poly(A) polymerase (PAP) depends on cleavage and polyadenylation specificity factor (CPSF). CPSF is a multisubunit complex that binds to the canonical AAUAAA hexamer and to U-rich upstream sequence elements on the pre-mRNA, thereby stimulating the otherwise weakly active and nonspecific polymerase to elongate efficiently RNAs containing a poly(A) signal.
Functions: RNA binding; protein binding; nucleus; mRNA 3'-end processing
